Reaction: formaldehyde + 2 H(+) + 2 chloride = dichloromethane + H2O
Mass and charge balanced.
Compounds:
- formaldehyde (MNXM1364673; chebi:16842), CH2O, charge 0, SMILES [H]C([H])=O
- H(+) (MNXM1; mnx:PROTON), H, charge 1, SMILES [H+]
- chloride (MNXM735978; chebi:17996), Cl, charge -1, SMILES [Cl-]
- dichloromethane (MNXM3262; chebi:15767), CH2Cl2, charge 0, SMILES [H]C([H])(Cl)Cl
- H2O (WATER; mnx:WATER), H2O, charge 0, SMILES [H]O[H]

The same reaction in each source database:
- KEGG: Dichloromethane + H2O <=> Formaldehyde + 2 Hydrochloric acid
- MetaCyc: dichloromethane + H2O => formaldehyde + 2 chloride + 2 H+
- Rhea: dichloromethane + H2O = formaldehyde + 2 chloride + 2 H(+)
- ModelSEED: H2O + Dichloromethane = Formaldehyde + 2 H+ + 2 Cl-

Names: dichloromethane chloride-lyase (adding H2O; chloride-hydrolysing; formaldehyde-forming); Dichloromethane chloride-lyase (chloride-hydrolysing); R00603; chloride-hydrolysing; dichloromethane chloride-lyase (adding H2O; dichloromethane chloride-lyase (adding H2O, chloride-hydrolysing, formaldehyde-forming); dichloromethane chloride-lyase (chloride-hydrolysing); dichloromethane dehalogenase; formaldehyde-forming)
EC numbers: 4.5.1.3 (dichloromethane dehalogenase)
Source identifiers: KEGG R00603, MetaCyc DICHLOROMETHANE-DEHALOGENASE-RXN, Rhea 15397, ModelSEED rxn00428
MetaNetX MNXR106600
